Relations of Homo sapiens DIRAS1 in Comparative Toxicogenomics Database, through Pathway Commons
This database curates links between chemicals and genes. Its gene-to-gene pairs are inferred by rule, often only because both genes are linked to the same chemical, so the cited papers may not show a direct effect.

DIRAS1 has its expression controlled by INS [PMID 28628672]; TGFB1 [PMID 30165855].
DIRAS1 is affected by (+)-catechin [PMID 24763279]; 17beta-estradiol [PMID 30165855]; 3-isobutyl-1-methyl-7H-xanthine [PMID 28628672]; Aflatoxin B2 alpha [PMID 30157460]; Mercury [PMID 19937285]; N(alpha)-methyl-L-tryptophan [PMID 31054353]; N-methyl-4-phenylpyridinium [PMID 24810058]; S-(1,2-dichlorovinyl)-L-cysteine [PMID 35811015]; aflatoxin B1 [PMID 30157460]; aldehyde [PMID 25014914]; benzo[a]pyrene [PMID 27901495, 30157460, 32234424]; benzo[e]pyrene [PMID 30157460]; bisphenol A [PMID 28628672]; butanal [PMID 26079696]; dexamethasone [PMID 28628672]; diallyl trisulfide [PMID 34995734]; doxorubicin [PMID 29803840]; indometacin [PMID 28628672]; lipopolysaccharide [PMID 35811015]; methapyrilene [PMID 30157460]; pentanal [PMID 26079696]; perfluorooctanoic acid [PMID 36326898]; propanal [PMID 26079696]; triclosan [PMID 30510588]; urethane [PMID 28818685].
DIRAS1 is affected by valproic acid [PMID 29154799].